Organism: Gillisella ampelina (strain ATCC BAA-846 / DSM 112012 / S4) (Agrobacterium vitis)

Member: Lipoprotein signal peptidase, gene lspA (Avi_0415), UniProt B9JZH6, EC 3.4.23.36
  Release of signal peptides from bacterial membrane prolipoproteins. Hydrolyzes -Xaa-Yaa-Zaa-|-(S,diacylglyceryl)Cys-, in which Xaa is hydrophobic (preferably Leu), and Yaa (Ala or Ser) and Zaa (Gly or Ala) have small, neutral side chains.
  Location: Cell inner membrane; Multi-pass membrane protein
  Function: This protein specifically catalyzes the removal of signal peptides from prolipoproteins.
  Evidence for the pathway: by sequence model

Pathway: lipoprotein biosynthesis (signal peptide cleavage) (protein modification) in Gillisella ampelina (strain ATCC BAA-846 / DSM 112012 / S4) (Agrobacterium vitis).
